# TARDP43, RNA-metabolism regulating complex
Organism: Homo sapiens
Complex Portal accession: CPX-26792
Assembly: Homodimer

Physiologically functional dimeric TARDBP plays key roles in RNA processing, ensuring protein solubility, and regulating mRNA stability. Also acts as a transcriptional repressor and regulates alternative splicing. Cytoplasmic aggregation of TARDBP is strongly implicated in amyotrophic lateral sclerosis (ALS), and monomerization, an event in early ALS pathogenesis, promotes cytoplasmic mislocalization and aggregation, believed to drive neurotoxicity and cellular dysfunction via multiple mechanisms, including loss of nuclear function, gain of toxic cytoplasmic function, and disruption of RNA metabolism such as pre-mRNA splicing and chromatin remodeling. Mutations in the TARDBP gene are causative for inherited ALS.

Properties: Exists in a dimeric state, which is considered essential for its normal, non-pathological function, or in a monomer-dimer equilibrium under normal physiological conditions. Dimerization is mainly mediated through TARDBP's N-terminal domain, which exhibits a ubiquitin-like fold consisting of one alpha-helix and six beta-strands in the beta1-beta2-alpha1-beta3-beta4-beta5-beta6 arrangement. TARDBP's C-terminal domain (CTD) which contains a glycine-rich low-complexity region, is a critical attributor of TARDBP pathology in ALS.

Gene Ontology: nucleus (GO:0005634); mRNA processing (GO:0006397); RNA binding (GO:0003723)

Components:
1. TARDBP (TAR DNA-binding protein 43, UniProt Q13148), 2 copies

PDB structures: 6B1G
Evidence: physical interaction evidence used in manual assertion (ECO:0000353); intact:EBI-15771717
References: PMID 19383787, PMID 28733604, PMID 37540751, PMID 24464995, PMID 30837838, PMID 39736783, PMID 28566288